Alanine and Aspartate Metabolism in Escherichia coli KO11FL
Subsystem of iEKO11_1354, a genome-scale metabolic model of Escherichia coli KO11FL. It holds 10 reactions and 13 genes.

reaction | equation | compartment | EC | gene rule | PMID
ALAR: Alanine racemase | L-Alanine <=> D-Alanine | cytosol | 5.1.1.1 | EKO11_2666 or EKO11_4268 | -
DAAD: D-Amino acid dehydrogenase | D-Alanine + FAD + H2O => FADH2 + Ammonium + Pyruvate | cytosol | 1.4.99.1 | EKO11_2667 | -
ALATA_L: L-alanine transaminase | 2-Oxoglutarate + L-Alanine <=> L-Glutamate + Pyruvate | cytosol | 2.6.1.2 | EKO11_1475 or EKO11_1339 | -
ASPTA: Aspartate transaminase | 2-Oxoglutarate + L-Aspartate <=> L-Glutamate + Oxaloacetate | cytosol | 2.6.1.1 | EKO11_2902 | -
ASNNpp: L-asparaginase | L-Asparagine + H2O => L-Aspartate + Ammonium | periplasm | 3.5.1.38, 3.5.5.4, 3.5.1.1 | EKO11_0771 | -
VPAMTr_copy2: Valine-pyruvate aminotransferase | 3-Methyl-2-oxobutanoate + L-Alanine => Pyruvate + L-Valine | cytosol | 2.6.1.66 | EKO11_0154 | -
ASPT: L-aspartase | L-Aspartate => Fumarate + Ammonium | cytosol | 4.3.1.1 | EKO11_4179 | -
ASNN: L-asparaginase | L-Asparagine + H2O => L-Aspartate + Ammonium | cytosol | 3.5.1.38, 3.5.5.4, 3.5.1.1 | EKO11_2008 or EKO11_3057 | -
ASNS1: Asparagine synthase (glutamine-hydrolysing) | L-Aspartate + ATP + L-Glutamine + H2O => AMP + L-Asparagine + L-Glutamate + H+ + Diphosphate | cytosol | 6.3.5.4 | EKO11_3203 | -
ASNS2: Asparagine synthetase | L-Aspartate + ATP + Ammonium => AMP + L-Asparagine + H+ + Diphosphate | cytosol | 6.3.1.1, 6.3.5.4 | EKO11_4601 | -

Genes: EKO11_2666, EKO11_4268, EKO11_1475, EKO11_1339, EKO11_4179, EKO11_2902, EKO11_2008, EKO11_3057, EKO11_0771, EKO11_3203, EKO11_4601, EKO11_2667, EKO11_0154